MNXR163956: reaction in the MetaNetX namespace

Reaction: UDP (MNXM1102128) + H(+) (MNXM1) + cis-tuberonic acid glucoside (MNXM741629) = UDP-alpha-D-glucose (MNXM1364019) + tuberonate (MNXM736696)
Mass and charge balanced.
EC numbers: 2.4.1

The same reaction in each source database:
- MetaCyc RXN-18482: UDP-alpha-D-glucose + cis-tuberonic acid => cis-tuberonic acid glucoside + UDP + H+
- ModelSEED rxn46878: UDP-glucose + Z-12-hydroxyjasmonate = UDP + cis-12-hydroxyjasmonate 12-O-beta-D-glucoside
